Organism: Homo sapiens

Receptors in cell-cell communication lists:
1. P2RY1 (P2Y purinoceptor 1): listed by MetaLinksDB; metabolite inhibition; score 700
2. P2RY4 (P2Y purinoceptor 4): listed by MetaLinksDB; metabolite inhibition; score 700

Ligand: Trichloroethylene